Utility of Genomic Testing for Hyperphenylalaninemia
The Utility of Genomic Testing for Hyperphenylalaninemia. Elisabetta Anna Tendi, et al. J Clin Med. 2022 Feb;11(4):1061. PMC8879487, F1

Metabolic pathway of Phe and BH4. Phe metabolism is crucial for protein synthesis, as well as for the synthesis of Tyr and its derivatives. The major catabolic pathway involves Phe hydroxylation to Tyr by PAH. In one of the minor pathways, Phe may undergo conversion to Phenylpyruvic acid. An essential cofactor and regulator of PAH is BH4, whose biosynthesis and regeneration depend by different enzymes. Abbreviations: AATC, Aspartate aminotransferase, cytoplasmic; AATM, Aspartate aminotransferase, mitochondrial; DCoH, Pterin-4-alpha-carbinolamine dehydratase; DHPR, Dihydropteridine reductase; DNAJC12, DNAJ homolog subfamily C member 12; GCH1, Guanosine triphosphate (GTP) cyclohydrolase 1; KAT1, Kynurenine-oxoglutarate transaminase 1; PAH, Phenylalanine-4-hydroxylase; PTS, 6-pyruvoyl tetrahydrobiopterin synthase; SPR, Sepiapterin reductase; TPH1, Tryptophan 5-hydroxylase 1; TPH2, Tryptophan 5-hydroxylase 2; PCBD1, Pterin-4a-carbinolamine dehydratase; EC number 1.5.1.34: Dihydrobiopterin + NADH = NAD+ + Tetrahydrobiopterin; EC number 1.14.16.1: O2 + Tetrahydrobiopterin + S-Methylcysteine = S-Methylcysteine-sulfoxide + H2O + Dihydrobiopterin; EC number: 1.14.16.4 L-Tryptophan + O2 + Tetrahydrobiopterin = 5-Hydroxyl-L-Tryptophan+4alpha-Hydroxytetrahydrobiopterin; EC number 2.6.1.5-2.6.1.64: L-Phenylalanine + 2-Oxoglutaric acid = L-Glutamic acid + Phenylpyruvic acid.

Candidate Homo sapiens genes, from OCR of the figure and alias matching: SPR, TPH2, DNAJC12, PAH, PCBD1
Candidate Mus musculus genes, from OCR of the figure and alias matching: Spr, Tph2, Dnajc12, Pah, Pcbd1
